7-cyano-7-deazaguanine biosynthesis in Clostridium botulinum (strain Langeland / NCTC 10281 / Type F)

Class: Purine metabolism

Member: 7-cyano-7-deazaguanine synthase, gene queC (CLI_1639), UniProt A7GDP2, EC 6.3.4.20
  7-carboxy-7-carbaguanine + NH4(+) + 2 ATP => 7-cyano-7-carbaguanine + 2 AMP + 2 diphosphate + 2 H(+) [RHEA:27982]
  7-carboxy-7-carbaguanine + ATP + H(+) => 7-carboxyadenylyl-7-carbaguanine + diphosphate [RHEA:85175]
  7-carboxyadenylyl-7-carbaguanine + NH4(+) => 7-amido-7-carbaguanine + AMP + 2 H(+) [RHEA:85179]
  7-amido-7-carbaguanine + ATP => 7-iminomethyladenylyl-7-carbaguanine + diphosphate [RHEA:85183]
  7-iminomethyladenylyl-7-carbaguanine => 7-cyano-7-carbaguanine + AMP + H(+) [RHEA:85187]
  Cofactors: Zn(2+)
  Evidence for the pathway: by sequence model
